# HTH-type transcriptional regulator, purine operon repressor
KEGG ortholog K09685
Symbol: purR

## Functional classification
  KEGG Orthology (KO) > Brite Hierarchies > Protein families: genetic information processing > Transcription factors
  Transcription factors > Prokaryotic type > Helix-turn-helix > Other families

## Genes in model organisms
  Bacillus subtilis subsp. subtilis 168: purR

## Cross-references
  COG: COG0503

## References
  Sinha SC et al. The purine repressor of Bacillus subtilis: a novel combination of domains adapted for transcription regulation. J Bacteriol 185:4087-98 (2003) doi:10.1128/JB.185.14.4087-4098.2003
